Silver Nitrate
Danio rerio, Comparative Toxicogenomics Database, MeSH D012835

Silver Nitrate results in increased expression of mRNA:
- syvn1, tnfa (PMID 23800688)
- abcc1 (PMID 25976698)

Silver Nitrate results in decreased expression of mRNA:
- cyp1a, mt2 (PMID 25976698)

Interactions in context:
- [Silver Nitrate results in increased abundance of Silver] which results in increased expression of ABCB4 mRNA (PMID 31617658)
- [Silver Nitrate results in increased abundance of Silver] which results in increased expression of ABCC1 mRNA (PMID 31617658)
- [Silver Nitrate results in increased abundance of Silver] which results in decreased expression of MIR122 mRNA (PMID 31617658)
- [Silver Nitrate results in increased abundance of Silver] which results in increased expression of NFE2L2A mRNA (PMID 31617658)
- [Silver Nitrate results in increased abundance of Silver] which results in increased expression of NR1I2 mRNA (PMID 31617658)

Effects on cell and tissue processes:
- [Silver Nitrate results in increased abundance of Silver] which results in decreased cellular metabolic process, in Fibroblasts, Cell Line (PMID 31617658)
- Silver Nitrate affects phosphatidylcholine metabolic process, in Embryo, Nonmammalian (PMID 36935584)
- [Silver Nitrate affects phosphatidylcholine metabolic process] which results in increased abundance of Phosphatidylcholines, in Embryo, Nonmammalian (PMID 36935584)
- Silver Nitrate affects phosphatidylethanolamine metabolic process, in Embryo, Nonmammalian (PMID 36935584)
- [Silver Nitrate affects phosphatidylethanolamine metabolic process] which results in increased abundance of phosphatidylethanolamine, in Embryo, Nonmammalian (PMID 36935584)
- [Silver Nitrate results in increased abundance of Silver] which results in increased reactive oxygen species biosynthetic process, in Fibroblasts, Cell Line (PMID 31617658)
- [[Silver Nitrate results in increased abundance of Silver] which results in increased reactive oxygen species biosynthetic process] which results in increased abundance of Reactive Oxygen Species, in Fibroblasts, Cell Line (PMID 31617658)
- Silver Nitrate affects regulation of heart rate, in Embryo, Nonmammalian (PMID 36935584)
- Silver Nitrate affects triglyceride metabolic process, in Embryo, Nonmammalian (PMID 36935584)
- [Silver Nitrate affects triglyceride metabolic process] which results in increased abundance of Triglycerides, in Embryo, Nonmammalian (PMID 36935584)
